A lipid-related gene of Homo sapiens (LIPID MAPS Proteome Database).

EC Number: 1.1.1.-
Summary: This gene encodes a member of the aldo/keto reductase superfamily, which consists of more than 40 known enzymes and proteins. These enzymes catalyze the conversion of aldehydes and ketones to their corresponding alcohols by utilizing NADH and/or NADPH as cofactors. The enzymes display overlapping but distinct substrate specificity. This enzyme catalyzes the reaction of progesterone to the inactive form 20-alpha-hydroxy-progesterone. This gene shares high sequence identity with three other gene members and is clustered with those three genes at chromosome 10p15-p14. [provided by RefSeq, Jul 2008]
Biophysicochemical Properties: Kinetic parameters: KM=5 uM for (s)-tetralol {ECO
Catalytic Activity: 17-alpha,20-alpha-dihydroxypregn-4-en-3-one + NAD(P)(+) = 17-alpha-hydroxyprogesterone + NAD(P)H.
Catalytic Activity: Indan-1-ol + NAD(P)(+) = indanone + NAD(P)H.
Catalytic Activity: Trans-1,2-dihydrobenzene-1,2-diol + NADP(+) = catechol + NADPH.
Enzyme Regulation: Inhibited by hexestrol with an IC(50) of 9.5 uM, 1,10-phenanthroline with an IC(50) of 55 uM, 1,7- phenanthroline with an IC(50) of 72 uM, flufenamic acid with an IC(50) of 6.0 uM, indomethacin with an IC(50) of 140 uM, ibuprofen with an IC(50) of 950 uM, lithocholic acid with an IC(50) of 25 uM, ursodeoxycholic acid with an IC(50) of 340 uM and chenodeoxycholic acid with an IC(50) of 570 uM.
Function: Converts progesterone to its inactive form, 20-alpha- dihydroxyprogesterone (20-alpha-OHP). In the liver and intestine, may have a role in the transport of bile. May have a role in monitoring the intrahepatic bile acid concentration. Has a low bile-binding ability. May play a role in myelin formation.
Similarity: Belongs to the aldo/keto reductase family.
Subcellular Location: Cytoplasm.
Subunit: Monomer. {ECO
Tissue Specificity: Expressed in all tissues tested including liver, prostate, testis, adrenal gland, brain, uterus, mammary gland and keratinocytes. Highest levels found in liver, mammary gland and brain.
KEGG pathways: Steroid hormone biosynthesis
Reactome pathways: Retinoid metabolism and transport; Synthesis of bile acids and bile salts via 27-hydroxycholesterol
GO function: 17-alpha,20-alpha-dihydroxypregn-4-en-3-one dehydrogenase activity (IEA); alditol:NADP+ 1-oxidoreductase activity (IDA); aldo-keto reductase (NADP) activity (TAS); androsterone dehydrogenase (B-specific) activity (IDA); bile acid binding (IDA); carboxylic acid binding (IDA); indanol dehydrogenase activity (IEA); ketosteroid monooxygenase activity (IDA); oxidoreductase activity, acting on NAD(P)H, quinone or similar compound as acceptor (IDA); phenanthrene 9,10-monooxygenase activity (IDA); trans-1,2-dihydrobenzene-1,2-diol dehydrogenase activity (IDA)
GO process: bile acid and bile salt transport (TAS); bile acid metabolic process (IDA); cellular response to jasmonic acid stimulus (IDA); cholesterol homeostasis (TAS); daunorubicin metabolic process (IMP); digestion (IDA); doxorubicin metabolic process (IMP); epithelial cell differentiation (IDA); intestinal cholesterol absorption (TAS); oxidation-reduction process (IDA); phototransduction, visible light (TAS); progesterone metabolic process (IDA); protein homooligomerization (IDA); response to organophosphorus (IEP); retinal metabolic process (IDA); retinoid metabolic process (TAS); xenobiotic metabolic process (NAS)
GO component: cytosol (IDA); extracellular vesicular exosome (IDA)
Domains: Aldo/keto reductase; Aldo/keto reductase subgroup; Aldo/keto reductase, conserved site; NADP-dependent oxidoreductase domain

Together, these records describe AKR1C1, aldo-keto reductase family 1, member C1 (Homo sapiens).